Organism: Homo sapiens
Source: UniProt tissue, tissue

Members (3):
- ARHGAP27, RAET1L, TBRG1

Category: Chronic lymphocytic leukemia